estolide (cpd23319) in ModelSEED biochemistry

formula C75H132O11, charge 0, mass 816.0; SMILES O=C(CCCCCCC/C=C\C/C=C\CCCCCO)OCCCCC/C=C\C/C=C\CCCCCCCC(=O)O[C@@H](CO)COC(=O)CCCCCCC/C=C\CCCCCCCCOC(=O)CCCCCCC/C=C\CCCCCCCCO; InChIKey BKCYEXYNNMDIJI-PNCSVTASSA-N

Synonyms: tetra-acyl estolide

MetaCyc CPD-12262

Formed in:
- 18-hydroxylinoleoyl-CoA + tri-acyl estolide <=> CoA + estolide (rxn41407)
Consumed in:
- CO2 + H+ + estolide => H2O + 3 Oleate (rxn21624)